BioModels BIOMD0000000389: Arnold2011_Hahn1986_CalvinCycle_Starch_Sucrose

Organism: Viridiplantae
Publication: PMID 22001849
Annotated as: GO:0019253

This model is from the article:
A quantitative comparison of Calvin–Benson cycle models
Anne Arnold, Zoran Nikoloski Trends in Plant Science 2011 Oct 14. 22001849 ,
Abstract:
The Calvin-Benson cycle (CBC) provides the precursors for biomass synthesis necessary for plant growth. The dynamic behavior and yield of the CBC depend on the environmental conditions and regulation of the cellular state. Accurate quantitative models hold the promise of identifying the key determinants of the tightly regulated CBC function and their effects on the responses in future climates. We provide an integrative analysis of the largest compendium of existing models for photosynthetic processes. Based on the proposed ranking, our framework facilitates the discovery of best-performing models with regard to metabolomics data and of candidates for metabolic engineering.
Note: Model of the Calvin cycle and the related end-product pathways to starch and sucrose synthesis by Hahn (1986, [click here for abstract] ).
The parameter values are taken from Hahn (1984, [click here for abstract] ). The initial metabolite values are chosen from the data set of Zhu et al. (2007, DOI:10.1104/pp.107.103713 ). A detailed description of all modifications is given in the model described by Arnold and Nikoloski (2011, PMID:22001849 .

Compartments: chloroplast (size 1); cytosol (size 1); vacuole (size 1); phloem (size 1)

Species
- RuBP: in chloroplast; initial 2; CHEBI:16710
- PGA: in chloroplast; initial 2.4; CHEBI:17050
- TP: in chloroplast; initial 0.5; InterPro IPR000652
- HeP: in chloroplast; initial 2.2; CHEBI:15965
- TPGA: in chloroplast; initial 0.2; PubChem 15938963; PubChem 756. TPGA = R5P + X5P
- E4P: in chloroplast; initial 0.05; PubChem 122357
- S7P: in chloroplast; initial 2; PubChem 165007
- Ru5P: in chloroplast; initial 0.05; CHEBI:17363
- GG: in chloroplast; initial 100. Hahn et al. (1984) Table 1
- ATP: in chloroplast; initial 3.875. Hahn et al. (1984) Table 1
- ADP: in chloroplast; initial 0.53. Hahn et al. (1984) Table 1
- UTP: in chloroplast; initial 3.871; CHEBI:15713. Hahn et al. (1984) Table 1
- UDP: in chloroplast; initial 1.613; CHEBI:17659. Hahn et al. (1984) Table 1
- Pi: in chloroplast; initial 2.5; CHEBI:43474. Hahn et al. (1984) Table 1
- CO2: in chloroplast; initial 31; fixed; CHEBI:16526. [Pa] Hahn et al. (1984) Table 2
- TPc: in cytosol; initial 0.114; PubChem 24794350. Hahn et al. (1984) Table 1
- HePc: in cytosol; initial 0.1; CHEBI:15965. Hahn et al. (1984) Table 1
- Suc: in cytosol; initial 77.31; CHEBI:17992. Hahn et al. (1984) Table 1
- Pic: in cytosol; initial 0.8; CHEBI:43474. Hahn et al. (1984) Table 1
- SucV: in vacuole; initial 77.31; CHEBI:17992. Hahn et al. (1984) Table 1
- E: in phloem; initial 0.5; fixed. Hahn et al. (1984) Table 2
- Resp: in chloroplast; initial 1; fixed

Reactions
1. RuBisCO: RuBP + CO2 => 2 PGA
   rate = chloroplast * k1 * RuBP * CO2
   with k1 = 0.006
2. PGA reduction: PGA + ATP => TP + ADP + Pi
   rate = chloroplast * k1 * PGA * ATP
   with k1 = 0.0207
3. FBP ald + ase: 2 TP <=> HeP + Pi
   rate = chloroplast * (k1 * TP^2 - k2 * HeP * Pi)
   with k1 = 4, k2 = 0
4. F6P trans I: HeP => TPGA + E4P
   rate = chloroplast * k1 * HeP
   with k1 = 0.031
5. SBP ald + ase: E4P + TP => S7P + Pi
   rate = chloroplast * k1 * E4P * TP
   with k1 = 3.1
6. S7P trans I + R5P iso: S7P => TPGA + Ru5P
   rate = chloroplast * k1 * S7P
   with k1 = 0.31
7. trans II + Ru5P epi: TPGA + TP => Ru5P
   rate = chloroplast * k1 * TPGA * TP
   with k1 = 6.2
8. Ru5P kinase: Ru5P + ATP => RuBP + ADP
   rate = chloroplast * k1 * Ru5P * ATP
   with k1 = 0.031
9. ATP synthase: ADP + Pi => ATP
   rate = chloroplast * k1 * ADP * Pi
   with k1 = 0.279
10. starch synthetase: ATP + HeP => GG + ADP + 2 Pi
   rate = chloroplast * k1 * ATP * HeP
   with k1 = 0.002
11. starch phosphorylase: GG + Pi => HeP
   rate = chloroplast * k1 * GG * Pi
   with k1 = 4e-05
12. TP translocator: TP + Pic => TPc + Pi
   rate = k1 * TP * Pic
   with k1 = 0.5
13. FBPc ald + ase: 2 TPc => HePc + Pic
   rate = cytosol * k1 * TPc^2
   with k1 = 1.55
14. sucrose synthetase: 2 HePc + UTP => Suc + UDP + 3 Pic
   rate = function_1(v_15)
15. UTP synthase: UDP + Pic => UTP
   rate = k1 * UDP * Pic
   with k1 = 0.00755
16. respiration rate: Suc => Resp
   rate = r * Suc
17. diffusion rate: Suc <=> SucV
   rate = D * Suc - D * SucV
18. translocation rate: Suc <=> E
   rate = phi * Suc - phi * E

Rules and equations
- v_15 = 0.0258 * HePc * UTP

Functions
- function_1(v) = v

Parameters
r = 3e-05; D = 0.0001; phi = 0.0001